TTLL3 (tubulin tyrosine ligase-like family, member 3)
Signalling relations curated in SPIKE. Organism: Homo sapiens.

Interacts with: NELFCD (Y2H) [PMID 16169070]; RNF130 (Y2H) [PMID 16169070]; ARPC5L (Y2H) [PMID 16169070]